Chlorodiphenyl (54% Chlorine)
Gallus gallus, Comparative Toxicogenomics Database, MeSH D020111

Interactions in context:
- Chlorodiphenyl (54% Chlorine) results in increased stability of and results in increased expression of APOV1 mRNA (PMID 9260869)

Effects on cell and tissue processes:
- Chlorodiphenyl (54% Chlorine) results in increased cell population proliferation, in Spermatogonia, Cells, Cultured (PMID 16177238)
- Chlorodiphenyl (54% Chlorine) results in decreased glutathione biosynthetic process, in Spermatogonia, Cells, Cultured (PMID 16177238)
- Quercetin inhibits the reaction [Chlorodiphenyl (54% Chlorine) results in decreased glutathione biosynthetic process], in Spermatogonia, Cells, Cultured (PMID 16177238)
- Chlorodiphenyl (54% Chlorine) results in increased lipid catabolic process, in Spermatogonia, Cells, Cultured (PMID 16177238)
- Quercetin inhibits the reaction [Chlorodiphenyl (54% Chlorine) results in increased lipid catabolic process], in Spermatogonia, Cells, Cultured (PMID 16177238)
- Chlorodiphenyl (54% Chlorine) results in decreased membrane organization, in Spermatogonia, Cells, Cultured (PMID 16177238)
- Quercetin inhibits the reaction [Chlorodiphenyl (54% Chlorine) results in decreased membrane organization], in Spermatogonia, Cells, Cultured (PMID 16177238)
- Chlorodiphenyl (54% Chlorine) results in increased porphyrin-containing compound biosynthetic process, in Embryo, Nonmammalian, Hepatocytes, Cells, Cultured (PMID 6525176)
- [Chlorodiphenyl (54% Chlorine) results in increased porphyrin-containing compound biosynthetic process] which results in increased abundance of heptacarboxylic porphyrin, in Embryo, Nonmammalian, Hepatocytes, Cells, Cultured (PMID 6525176)
- [Chlorodiphenyl (54% Chlorine) results in increased porphyrin-containing compound biosynthetic process] which results in increased abundance of Uroporphyrins, in Embryo, Nonmammalian, Hepatocytes, Cells, Cultured (PMID 6525176)
- Deferoxamine inhibits the reaction [[Chlorodiphenyl (54% Chlorine) results in increased porphyrin-containing compound biosynthetic process] which results in increased abundance of heptacarboxylic porphyrin], in Embryo, Nonmammalian, Hepatocytes, Cells, Cultured (PMID 6525176)
- Deferoxamine inhibits the reaction [[Chlorodiphenyl (54% Chlorine) results in increased porphyrin-containing compound biosynthetic process] which results in increased abundance of Uroporphyrins], in Embryo, Nonmammalian, Hepatocytes, Cells, Cultured (PMID 6525176)
- ferric nitrilotriacetate promotes the reaction [[Chlorodiphenyl (54% Chlorine) results in increased porphyrin-containing compound biosynthetic process] which results in increased abundance of heptacarboxylic porphyrin], in Embryo, Nonmammalian, Hepatocytes, Cells, Cultured (PMID 6525176)
- ferric nitrilotriacetate promotes the reaction [[Chlorodiphenyl (54% Chlorine) results in increased porphyrin-containing compound biosynthetic process] which results in increased abundance of Uroporphyrins], in Embryo, Nonmammalian, Hepatocytes, Cells, Cultured (PMID 6525176)
- Chlorodiphenyl (54% Chlorine) results in decreased superoxide dismutase activity, in Spermatogonia, Cells, Cultured (PMID 16177238)
- Quercetin inhibits the reaction [Chlorodiphenyl (54% Chlorine) results in decreased superoxide dismutase activity], in Spermatogonia, Cells, Cultured (PMID 16177238)
